Organism: Mortierella isabellina (Filamentous fungus) (Umbelopsis isabellina)

Member: Delta(12) fatty acid desaturase, UniProt P59668, EC 1.14.19.6
  (9Z)-octadecenoyl-CoA + 2 Fe(II)-[cytochrome b5] + O2 + 2 H(+) = (9Z,12Z)-octadecadienoyl-CoA + 2 Fe(III)-[cytochrome b5] + 2 H2O [RHEA:25856]
  (9Z)-hexadecenoyl-CoA + 2 Fe(II)-[cytochrome b5] + O2 + 2 H(+) = (9Z,12Z)-hexadecadienoyl-CoA + 2 Fe(III)-[cytochrome b5] + 2 H2O [RHEA:45096]
  Location: Membrane; Multi-pass membrane protein

Pathway: polyunsaturated fatty acid biosynthesis (lipid metabolism) in Mortierella isabellina (Filamentous fungus) (Umbelopsis isabellina).
